crepenynate biosynthesis (MetaCyc pathway; reactions matched in BKMS-react)

- acyl-lipid DELTA12-acetylenase (EC 1.14.19.39): [glycerolipid]-linoleate + dioxygen + ferrocytochrome b5 + H+ = [glycerolipid]-crepenynate + ferricytochrome b5 + H2O
   note: natural substrates, protein
   ids: MetaCyc 1.14.99.33-RXN
Gene names in square brackets are Swiss-Prot proteins with that EC number.